Organism: Albidiferax ferrireducens (strain ATCC BAA-621 / DSM 15236 / T118) (Rhodoferax ferrireducens)

Sub-pathway: L-glutamate 5-semialdehyde from L-glutamate
Step 1 of 2: Glutamate 5-kinase, gene proB (Rfer_1271), UniProt Q21YZ8, EC 2.7.2.11
  L-glutamate + ATP = L-glutamyl 5-phosphate + ADP [RHEA:14877]
  Location: Cytoplasm
  Evidence for the pathway: by sequence model
Step 2 of 2: Gamma-glutamyl phosphate reductase, gene proA (Rfer_0761), UniProt Q220P2, EC 1.2.1.41
  L-glutamate 5-semialdehyde + phosphate + NADP(+) = L-glutamyl 5-phosphate + NADPH + H(+) [RHEA:19541]
  Location: Cytoplasm
  Function: Catalyzes the NADPH-dependent reduction of L-glutamate 5-phosphate into L-glutamate 5-semialdehyde and phosphate. The product spontaneously undergoes cyclization to form 1-pyrroline-5-carboxylate.
  Evidence for the pathway: by sequence model

Pathway: L-proline biosynthesis (amino-acid biosynthesis) in Albidiferax ferrireducens (strain ATCC BAA-621 / DSM 15236 / T118) (Rhodoferax ferrireducens).
